EC 2.6.99.3: O-ureido-L-serine synthase

Reaction catalysed:
- hydroxyurea + O-acetyl-L-serine = O-ureido-L-serine + acetate + H(+)
Comments:
- The enzyme participates in the biosynthetic pathway of D-cycloserine, an antibiotic substance produced by several Streptomyces species.
- Also catalyzes EC 2.5.1.47.
Class: Transferases (EC 2.-.-.-) > Transferring nitrogenous groups (EC 2.6.-.-) > Transferring other nitrogenous groups (EC 2.6.99.-)
Rhea reactions: hydroxyurea + O-acetyl-L-serine = O-ureido-L-serine + acetate + H(+) (RHEA:36263)
Cofactors recorded on its proteins: pyridoxal 5'-phosphate (1)

Swiss-Prot proteins (1 in 1 organisms):
- Streptomyces lavendulae: dcsD (D2Z027)
